Pathway figure: Schematic overview of the different signaling steps involved in B(a)P-induced B2ADR-mediated [Ca2+]i induction in endothelial HMEC-1 cells
Paper: Induction of Intracellular Calcium Concentration by Environmental Benzo(a)pyrene Involves a β2-Adrenergic Receptor/Adenylyl Cyclase/Epac-1/Inositol 1,4,5-Trisphosphate Pathway in Endothelial Cells. Abdullah Mayati, et al. J Biol Chem. 2012 Feb 3;287(6):4041-4052. PMC3281724, FIGURE 8
Possible Homo sapiens genes, matched automatically to the figure's text: PLCD3, ADCY4, PLCB2, ADCY10, ADCY9, ADCY8, SIL1, PLCB1, PLCD4, PLCE1, ADCY7, ADCY6, PLCZ1, ADCY3, PLCB3, PLCG1, PLCB4, ADCY2, ADCY5, ADCY1, AP1S2, PLCG2, PLCD1

Caption: Schematic overview of the different signaling steps involved in B(a)P-induced β2ADR-mediated [Ca2+]i induction in endothelial HMEC-1 cells. B(a)P, benzo(a)pyrene; β2ADR, β2-adrenergic receptor; PGs, Gs protein; A.C, adenylyl cyclase; Epac-1, exchange protein factor directly activated by cAMP; PLC, phospholipase C; IP3, inositol 1,4,5-trisphosphate; and ER, endoplasmic reticulum.
